One subsystem of OptFlux repository model iTT548, a genome-scale metabolic model of an organism that the file does not name: 22 reactions and 33 genes.

reaction | equation | compartment | EC | gene rule | PMID
ethanol:NAD+ oxidoreductase | Nicotinamide adenine dinucleotide (NAD) + Ethanol ⇌ Hydron + Nicotinamide adenine dinucleotide (NADH) + Acetaldehyde | cytoplasm | 1.1.1.1 | TTC1572 | -
Acetaldehyde:NAD+ oxidoreductase | H2O + Nicotinamide adenine dinucleotide (NAD) + Acetaldehyde → 2 Hydron + Nicotinamide adenine dinucleotide (NADH) + Acetate | cytoplasm | 1.2.1.3 | TTC0513 or TTC0604 | -
Acetate:CoA ligase (AMP-forming) | Adenosine 5'-triphosphate (ATP) + Coenzyme A (CoA) + Acetate → Diphosphate + Adenosine 5'-monophosphate (AMP) + Acetyl-CoA | cytoplasm | 6.2.1.1 | TTC0884 and TTC0885 and TTC0886 and TTC0919 | -
D-glyceraldehyde-3-phosphate:NAD+ oxidoreductase (phosphorylating) | Orthophosphate + D-Glyceraldehyde 3-phosphate + Nicotinamide adenine dinucleotide (NAD) ⇌ Hydron + 1,3-Bisphospho-D-glycerate + Nicotinamide adenine dinucleotide (NADH) | cytoplasm | 1.2.1.12 | TTC0549 | -
ATP:3-phospho-D-glycerate 1-phosphotransferase | Adenosine 5'-triphosphate (ATP) + D-Glycerate 3-phosphate ⇌ Adenosine 5'-diphosphate (ADP) + 1,3-Bisphospho-D-glycerate | cytoplasm | 2.7.2.3 | TTC0550 | -
ATP:pyruvate 2-O-phosphotransferase | Adenosine 5'-diphosphate (ADP) + Hydron + Phosphoenolpyruvate → Adenosine 5'-triphosphate (ATP) + Pyruvate | cytoplasm | 2.7.1.40 | TTC1611 | -
ATP:D-glucose 6-phosphotransferase | Adenosine 5'-triphosphate (ATP) + D-Glucose → Adenosine 5'-diphosphate (ADP) + Hydron + D-Glucose 6-phosphate | cytoplasm | 2.7.1.2 | TTC1688 | -
D-glucose-6-phosphate aldose-ketose-isomerase | D-Glucose 6-phosphate ⇌ D-Fructose 6-phosphate | cytoplasm | 5.3.1.9 | TTC1710 | -
ATP:D-fructose-6-phosphate 1-phosphotransferase | Adenosine 5'-triphosphate (ATP) + D-Fructose 6-phosphate → Adenosine 5'-diphosphate (ADP) + Hydron + D-Fructose 1,6-bisphosphate | cytoplasm | 2.7.1.11 | TTC1597 | -
D-fructose-1,6-bisphosphate D-glyceraldehyde-3-phosphate-lyase (glycerone-phosphate- forming) | D-Fructose 1,6-bisphosphate ⇌ Dihydroxyacetone phosphate + D-Glyceraldehyde 3-phosphate | cytoplasm | 4.1.2.13 | TTC1414 | -
D-glyceraldehyde-3-phosphate aldose-ketose-isomerase | D-Glyceraldehyde 3-phosphate ⇌ Dihydroxyacetone phosphate | cytoplasm | 5.3.1.1 | TTC0581 | -
fructose 1,6-bisphosphatase II | H2O + D-Fructose 1,6-bisphosphate → Orthophosphate + D-Fructose 6-phosphate | cytoplasm | 3.1.3.11 | TTC1081 | -
(S)-Lactate:NAD+ oxidoreductase | Hydron + Nicotinamide adenine dinucleotide (NADH) + Pyruvate → Nicotinamide adenine dinucleotide (NAD) + L-Lactate | cytoplasm | 1.1.1.27 | TTC0748 | - Closed in the default model.
ATP:alpha-D-glucose-1-phosphate adenylyltransferase | Adenosine 5'-triphosphate (ATP) + Hydron + D-Glucose 1-phosphate → Diphosphate + ADP-glucose | cytoplasm | 2.7.7.27 | TTC1976 or TTC1977 | -
ATP:D-glucose 6-phosphotransferase | Adenosine 5'-triphosphate (ATP) + D-Mannose → Adenosine 5'-diphosphate (ADP) + Hydron + D-Mannose 6-phosphate | cytoplasm | 2.7.1.2 | TTC1688 | -
ATP:oxaloacetate carboxy-lyase (transphosphorylating;phosphoenolpyruvate-forming) | Adenosine 5'-triphosphate (ATP) + Oxaloacetate → Adenosine 5'-diphosphate (ADP) + Phosphoenolpyruvate + CO2 | cytoplasm | 4.1.1.49 | TTC1709 | -
2-phospho-D-glycerate hydro-lyase (phosphoenolpyruvate-forming) | H2O + Phosphoenolpyruvate ⇌ D-Glycerate 2-phosphate | cytoplasm | 4.2.1.11 | TTC1610 | -
2-Phospho-D-glycerate 2,3-phosphomutase | D-Glycerate 2-phosphate ⇌ D-Glycerate 3-phosphate | cytoplasm | 5.4.2.1 | TTC1888 or TTC1618 or TTC1956 or TT_P0006 | -
phosphoenolpyruvate carboxylase | Phosphoenolpyruvate + Bicarbonate ⇌ Orthophosphate + Oxaloacetate | cytoplasm | 4.1.1.31 | TTC0260 | -
ATP:pyruvate,water phosphotransferase | Adenosine 5'-triphosphate (ATP) + H2O + Pyruvate → Orthophosphate + 2 Hydron + Phosphoenolpyruvate + Adenosine 5'-monophosphate (AMP) | cytoplasm | 2.7.9.2 | TTC1136 | -
pyruvate dehydrogenase E1 component beta subunit | Nicotinamide adenine dinucleotide (NAD) + Pyruvate + Coenzyme A (CoA) → Nicotinamide adenine dinucleotide (NADH) + CO2 + Acetyl-CoA | cytoplasm | 1.2.1.- | TTC0568 and TTC1801 and TTC1802 and TTC1754 and TTC1753 and TTC1700 | -
glucose-1-phosphatase | H2O + D-Glucose 1-phosphate → Orthophosphate + D-Glucose | cytoplasm | 3.1.3.10 | - | -

Genes: TTC1688, TTC1710, TTC1597, TTC1414, TTC0581, TTC0549, TTC0550, TTC1888, TTC1618, TTC1956, TT_P0006, TTC1610, TTC1611, TTC1709, TTC0748, TTC0884, TTC0885, TTC0886, TTC0919, TTC0513, TTC0604, TTC1572, TTC1976, TTC1977, TTC1136, TTC0568, TTC1801, TTC1802, TTC1754, TTC1753, TTC1700, TTC0260, TTC1081

Subsystem: Glycolysis/Gluconeogenesis